RHEA:11764: methylguanidinase

Enzyme classification: EC 3.5.3.16, methylguanidinase
Equation: methylguanidine + H2O = urea + methylamine
Left side:
- methylguanidine [methylguanidinium]: CHEBI:57840; formula C2H8N3, charge 1; SMILES CNC(N)=[NH2+]
- H2O [water]: CHEBI:15377; formula H2O, charge 0; SMILES O
Right side:
- urea: CHEBI:16199; formula CH4N2O, charge 0; SMILES NC(N)=O
- methylamine [methylammonium]: CHEBI:59338; formula CH6N, charge 1; SMILES C[NH3+]
Reaction SMILES (left to right): CNC(N)=[NH2+].[H]O[H]>>NC(N)=O.C[NH3+]
Status: approved, chemically balanced.
Gene Ontology function: GO:0050098 methylguanidinase activity
Cross-references: MetaCyc METHYLGUANIDINASE-RXN; KEGG R01589

Literature: PMID:7353662
